SEED subsystem: HPr catabolite repression system

Functional roles, each with the reactions it catalyses.

Inorganic pyrophospatase PpaX
  rxn00001: H2O + PPi => 2 Phosphate + H+
Phosphocarrier protein of PTS system
  rxn02005: Phosphoenolpyruvate [inside] + TRHL [outside] => Pyruvate [inside] + Trehalose 6-phosphate [inside]
  rxn05226: D-Glucose [outside] + Phosphoenolpyruvate [inside] => Pyruvate [inside] + D-glucose-6-phosphate [inside]
  rxn05485: Phosphoenolpyruvate [inside] + N-Acetyl-D-glucosamine [outside] <=> Pyruvate [inside] + N-Acetyl-D-glucosamine 6-phosphate [inside]
  rxn05501: Phosphoenolpyruvate [inside] + Ursin [outside] => Pyruvate [inside] + Arbutin-6P [inside]
  rxn05560: Phosphoenolpyruvate [inside] + D-Fructose [outside] => Pyruvate [inside] + D-fructose-1-phosphate [inside]
  rxn05567: Phosphoenolpyruvate [inside] + Dulcose [outside] <=> Pyruvate [inside] + Galactitol 1-phosphate [inside]
  rxn05569: Phosphoenolpyruvate [inside] + GLUM [outside] <=> Pyruvate [inside] + D-Glucosamine phosphate [inside]
  rxn05607: Phosphoenolpyruvate [inside] + Maltose [outside] => Pyruvate [inside] + maltose-6-phosphate [inside]
  rxn05610: Phosphoenolpyruvate [inside] + D-Mannose [outside] => Pyruvate [inside] + D-mannose-6-phosphate [inside]
  rxn05617: Phosphoenolpyruvate [inside] + D-Mannitol [outside] => Pyruvate [inside] + D-mannitol, 1-(dihydrogenphosphate) [inside]
  rxn05647: Phosphoenolpyruvate [inside] + Salicin [outside] => Pyruvate [inside] + Salicin-6P [inside]
  rxn05655: Phosphoenolpyruvate [inside] + Sucrose [outside] <=> Pyruvate [inside] + 6-Phosphosucrose [inside]
  rxn10184: Phosphoenolpyruvate [inside] + Sorbitol [outside] => Pyruvate [inside] + D-glucitol 6-phosphate [inside]

Class: Regulation and Cell signaling